Curated chemical-gene interactions, Comparative Toxicogenomics Database
Organism: Mus musculus

Interactions in context:
- the compound inhibits the reaction [Lipopolysaccharides results in increased activity of [NFKB1 protein binds to NFKB1 protein]] (PMID 15896337)
- the compound inhibits the reaction [Lipopolysaccharides results in increased activity of [NFKB1 protein binds to RELA protein]] (PMID 15896337)
- the compound inhibits the reaction [Lipopolysaccharides results in increased expression of NOS2 mRNA] (PMID 15896337, 18716446)
- the compound inhibits the reaction [Lipopolysaccharides results in increased expression of NOS2 protein] (PMID 15896337, 18716446)
- the compound inhibits the reaction [Lipopolysaccharides affects the localization of RELA protein] (PMID 15896337)

Compound: quercetin 3-O-beta-(2''-galloyl)-rhamnopyranoside (MeSH C523166)
